Regulon: SO3277 regulon
Species: Shewanella sediminis HAW-EB3
Database: RegPrecise 3
Biological process: Multidrug resistance
Regulator family: TetR
Regulator locus tag: Ssed_3111
Regulog: SO3277 - Shewanellaceae
Regulator type: Transcription factor
Regulation mode: repressor
Size: 3 genes in 2 operons
Method: comparative genomics reconstruction; positions are relative to the first gene's start codon

Regulated operons:
- SO3277. Sites: ACTAGACTGCCTAGTCTATT at -100 (score 6.3); ACTAGACTGTCCAGTCTAGT at -72 (score 7). Genes: SO3277 (Ssed_3111): Transcriptional regulator, TetR family.
- SO3278-SO3279. Sites: ACTAGACTGGACAGTCTAGT at -93 (score 7); AATAGACTAGGCAGTCTAGT at -65 (score 6.3). Genes: SO3278 (Ssed_3112): RND family efflux transporter MFP subunit; SO3279 (Ssed_3113): acriflavine/multidrug efflux protein, AcrB/AcrD/AcrF family.
